# The Transmembrane Protein 237 (TMEM237) Family (TC 8.A.121)

Transporter Classification Database family. Class 8: Accessory Factors Involved in Transport; subclass 8.A: Auxiliary transport proteins.

The Transmembrane Protein 237 (TMEM237) Family The apically localized riboflavin (RF) transporter-3 (RFVT-3) is involved in the intestinal absorption of vitamin B2. Transmembrane protein 237 (TMEM237) interacts with the human (h)RFVT-3. TMEM237 is highly expressed in human native intestine and in human intestinal epithelial cell lines, and it co-localizes with hRFVT-3. Expressing TMEM237 caused induction in RF uptake, while its knockdown (with the use of gene-specific siRNA) led to a significant reduction in uptake. Transfecting TMEM237 into HuTu-80 cells also led to a marked enhancement in hRFVT-3 protein stability (reflected by an increase in the protein half-life). Moreover, the level of expression of TMEM237 was reduced following treatment with TNF-alpha (a pro- inflammatory cytokine that inhibits intestinal RF uptake), while its expression was significantly upregulated following treatment with butyrate (an inducer of intestinal RF uptake). Thus, TMEM237 is an interactor with of intestinal hRFVT-3, enhancing its stability and activity (Sabui et al. 2019).